Relations of Homo sapiens DUSP1 in PhosphoSitePlus, through Pathway Commons

DUSP1 has its phosphorylation controlled by MAPK1 [PMID 16286470]; MAPK3 [PMID 10617468, 18477563, 25204653]; PRKAA2 [PMID 25799226].